One subsystem of Haecon_GEMv05, a genome-scale metabolic model of Haemonchus contortus: 4 reactions and 3 genes.

- H+ + pyruvate + thiamin-PP => 2-(alpha-hydroxyethyl)thiamine-diphosphate + CO2 in the mitochondria. pyruvate:thiamin diphosphate acetaldehydetransferase (decarboxylating) (EC 1.2.4.1), encoded by V3C99_008217 and V3C99_013633.
- H2O + thiamin-P => Pi + thiamin in the cytosol. thiamin monophosphate phosphohydrolase, no gene assigned.
- ATP + thiamin => AMP + H+ + thiamin-PP in the cytosol. ATP:thiamine diphosphotransferase (EC 2.7.6.2), encoded by V3C99_001117.
- ATP + thiamin-PP => ADP + thiamin-PPP in the cytosol. ATP:thiamine-diphosphate phosphotransferase (EC 2.7.6.2), encoded by V3C99_001117.

Subsystem: Thiamine metabolism